MNXR177969: RXNQT-4349.c

Reaction: a proteinogenic amino acid + 2-Oxo-10-methylthiodecanoic acid = 2-Oxo-carboxylates + L-hexahomomethionine
Not balanced or not checked.
Compounds:
- a proteinogenic amino acid (MNXM1075; metacycM:Amino-Acids-20), C2H4NO2*, charge 0, SMILES [*][C@H]([NH3+])C(=O)[O-]
- 2-Oxo-10-methylthiodecanoic acid (MNXM5486; chebi:80977), C11H20O3S, charge 0, SMILES CSCCCCCCCCC(=O)C(=O)O
- 2-Oxo-carboxylates (MNXM481104; seedM:cpd21904), C2O3*, charge -1, SMILES [*]C(=O)C(=O)[O-]
- L-hexahomomethionine (MNXM730716; chebi:134636), C11H23NO2S, charge 0, SMILES CSCCCCCCCC[C@H]([NH3+])C(=O)[O-]
EC numbers: 2.6.1.-

The same reaction in each source database:
- ModelSEED rxn27073 (RXNQT-4349.c): 10-Methylthio-2-decanoic acid + Amino-Acids-20 = Hexahomomethionine + 2-Oxo-carboxylates
